2-phosphoglycerate
Mus musculus, Comparative Toxicogenomics Database, MeSH C008885

Effects on cell and tissue processes:
- [Doxorubicin affects carbohydrate metabolic process] which results in increased abundance of 2-phosphoglycerate, in Heart (PMID 36100043)
- [Glyphosate affects carboxylic acid metabolic process] which results in decreased abundance of 2-phosphoglycerate, in Testis (PMID 37087751)
- [aristolochic acid I affects heterocycle metabolic process] which affects the abundance of 2-phosphoglycerate, in Serum (PMID 39098565)
